Pathway: pimeloyl-CoA biosynthesis
Organism: Corynebacterium pseudotuberculosis (strain FRC41)

Class: Metabolic intermediate metabolism

Sub-pathway: pimeloyl-CoA from pimelate
Step 1 of 1: 6-carboxyhexanoate--CoA ligase, gene bioW (cpfrc_01183), UniProt D8KN09, EC 6.2.1.14
  heptanedioate + ATP + CoA = 6-carboxyhexanoyl-CoA + AMP + diphosphate [RHEA:14781]
  Cofactors: Mg(2+)
  Evidence for the pathway: by sequence model
